7,3'-dihydroxy-4'-methoxyisoflavone
Bos taurus, Comparative Toxicogenomics Database, MeSH C121707

7,3'-dihydroxy-4'-methoxyisoflavone binds to protein:
- ALB (PMID 17383242)

Interactions in context:
- ferulic acid inhibits the reaction [7,3'-dihydroxy-4'-methoxyisoflavone binds to ALB protein] (PMID 17383242)
